MNXR102745: Phosphatidylinositol 4,5-bisphosphate phospholipase C

Reaction: 1D-myo-inositol 1,4,5-trisphosphate (MNXM1103971) + Diglyceride (MNXM162267) = Phosphatidylinositol 4,5-bisphosphate (MNXM732423) + H2O (WATER)
Not balanced or not checked.

The same reaction in each source database:
- BiGG PI45PLC_cho (Phosphatidylinositol 4,5-bisphosphate phospholipase C): H+ + 1D myo Inositol 1 4 5 trisphosphate C6H9O15P3 + Diglyceride = H2O H2O + Phosphatidylinositol 4,5-bisphosphate
- BiGG PI45PLCn_cho (Phosphatidylinositol 4,5-bisphosphate phospholipase C, nucleus): H+ + 1D myo Inositol 1 4 5 trisphosphate C6H9O15P3 + Diglyceride = H2O H2O + Phosphatidylinositol 4,5-bisphosphate
